Organism: Homo sapiens

Complexes listed under this subunit:
- POSH-MLK3 complex: MAP3K11, [this subunit] [CORUM, Compleat; PMID 14504284]

Subunit: SH3RF1